PIK-75
Type: synthetic organic

Targets:
- phosphatidylinositol-4,5-bisphosphate 3-kinase catalytic subunit alpha [PIK3CA] (inhibitor, inhibition; pIC50 8.2; human; PMID 16647110)
- phosphatidylinositol-4,5-bisphosphate 3-kinase catalytic subunit alpha [PIK3CA] (inhibitor, inhibition; pIC50 9.5; human; PMID 17601739)
- phosphatidylinositol-4,5-bisphosphate 3-kinase catalytic subunit beta [PIK3CB] (inhibitor, inhibition; pIC50 6.1; human; PMID 17601739)
- phosphatidylinositol-4,5-bisphosphate 3-kinase catalytic subunit beta [PIK3CB] (inhibitor, inhibition; pIC50 5.9; human; PMID 16647110)
- phosphatidylinositol-4,5-bisphosphate 3-kinase catalytic subunit delta [PIK3CD] (inhibitor, inhibition; pIC50 6.3; human; PMID 16647110)
- phosphatidylinositol-4,5-bisphosphate 3-kinase catalytic subunit gamma [PIK3CG] (inhibitor, inhibition; pIC50 7.1; human; PMID 16647110)
- phosphatidylinositol-4,5-bisphosphate 3-kinase catalytic subunit gamma [PIK3CG] (inhibitor, inhibition; pIC50 7.4; human; PMID 17601739)
- protein kinase, DNA-activated, catalytic subunit [PRKDC] (inhibitor, inhibition; pIC50 8.7; human; PMID 16647110)